uncharacterized protein
KEGG ortholog K07111
